Automatic matches of the figure's words to Homo sapiens gene names (unchecked): CDH1, KEAP1, TRPM2, SIRT3, HMGB1, RIPK1, NLRP3, PARP1, CAT, ATF6, RIPK3, CASP1, AIFM1, GSDMD, MIF, MLKL

Caption: Oxidative stress leads to multiple death modalities through various pathways in melanocyte. Excessive ROS hyperactivate the UPR to trigger endoplasmic‐reticulum‐associated melanocytic apoptosis. Translocation of CRT from endoplasmic reticulum under oxidative stress adds to melanocyte immunogenicity. Mitochondria also participate in ROS‐related apoptosis through forming MOMP. Besides, redundant ROS give rise to deficient Nrf2 pathway, generation of HMGB1 and E‐cadherin diminution, which underlie melanocyte apoptosis. Of note, oxidative stress also evokes other modalities of melanocytic death, like necroptosis, necrosis, oxeiptosis, and probably pyroptosis and parthanatos. Some pathways surmised to exist are drawn in dotted lines. Ac‐OPA1, acetylated optic atrophy 1; AIFM1, apoptosis‐inducing factor mitochondrion‐associated 1; ATF6, activating transcription factor 6; CASP1, caspase 1; CHOP, CAAT/enhancer‐binding protein homologous protein; CRT, calreticulin; ER, endoplasmic reticulum; GSDMD, gasdermin D; IRE1α, inositol‐requiring enzyme‐1α; KEAP1, kelch‐like ECH‐associated protein 1; MIF, macrophage migration inhibitory factor; MLKL, mixed lineage kinase domain‐like protein; MOMP, mitochondrial outer membrane permeabilization; mtROS, mitochondrial ROS; Cyto C, cytochrome c; NLRP3, NLR family pyrin domain containing 3; Nrf2, nuclear factor E2‐related factor 2; PARP1, poly(ADP‐ribose) polymerase 1; PERK, PRKR‐like ER kinase; PGAM5, PGAM family member 5; p‐JNK, phosphorylated c‐Jun N‐terminal kinase; RIDD, regulated IRE1‐dependent messenger RNA decay; RIPK1, receptor‐interacting serine/threonine kinase 1; RIPK3, receptor‐interacting serine/threonine kinase 3; SIRT3, sirtuin 3; HMGB1, high‐mobility group box 1; TRPM2, transient receptor potential cation channel subfamily M member 2; UPR, unfolded protein response; ΔΨm, the mitochondrial membrane potential [Color figure can be viewed at wileyonlinelibrary.com]
Paper: Mechanisms of melanocyte death in vitiligo. Jianru Chen, et al. Med Res Rev. 2021 Mar;41(2):1138-1166. PMC7983894, F4
Pathway figure: Oxidative stress leads to multiple death modalities through various pathways in melanocyte
